Reaction: (R)-(+)-citronellal (MNXM5387) + NADPH (MNXM738702) = NADP(+) (MNXM5) + (-)-cis-carveol (MNXM6487)
Not balanced or not checked.
Compounds:
- (R)-(+)-citronellal (MNXM5387; chebi:299), C10H18O, charge 0, SMILES CC(C)=CCC[C@@H](C)CC=O
- NADPH (MNXM738702; chebi:57783), C21H26N7O17P3, charge -4, SMILES NC(=O)C1=CN([C@@H]2O[C@H](COP(=O)([O-])OP(=O)([O-])OC[C@H]3O[C@@H](N4C=NC5=C4N=CN=C5N)[C@H](OP(=O)([O-])[O-])[C@@H]3O)[C@@H](O)[C@H]2O)C=CC1
- NADP(+) (MNXM5; chebi:58349), C21H25N7O17P3, charge -3, SMILES NC(=O)C1=CC=C[N+]([C@@H]2O[C@H](COP(=O)([O-])OP(=O)([O-])OC[C@H]3O[C@@H](N4C=NC5=C4N=CN=C5N)[C@H](OP(=O)([O-])[O-])[C@@H]3O)[C@@H](O)[C@H]2O)=C1
- (-)-cis-carveol (MNXM6487; chebi:227), C10H16O, charge 0, SMILES C=C(C)[C@@H]1CC=C(C)[C@H](O)C1

The same reaction in each source database:
- ModelSEED: NADP + 3 H+ + (4R,6R)-cis-Carveol = NADPH + (R)-(+)-Citronellal

Names: alcohol dehydrogenase [NAD(P)+]; ALCOHOL-DEHYDROGENASE-NADP+-RXN.c.metaexp.CPD-10050_CPD-12885_NADP_NADPH; alcohol dehydrogenase [NAD(P)]; alcohol:NAD(P)+ oxidoreductase; aldehyde reductase (NADPH/NADH); retinal reductase; alcohol dehydrogenase [NAD(P)(+)]
EC numbers: 1.1.1.71 (alcohol dehydrogenase [NAD(P)(+)])
Source identifiers: ModelSEED rxn35834
MetaNetX MNXR181170
